Curated chemical-gene interactions, Comparative Toxicogenomics Database
Organism: Drosophila melanogaster

The compound binds to protein:
- Sh (PMID 12665608)

Compound: Rubidium (MeSH D012413)
